Possible Homo sapiens genes, matched automatically to the figure's text: HOTAIR, PVT1, COL1A1, COL5A2, VEGFA, TSC2, TSC1, CDKN1A, RHEB, MLST8, RPTOR, MTOR, E2F1, EIF4E

Caption: The ncRNAs involved the PI3K-Akt signaling pathway. The nodes labeled in red triangles were mRNAs in ceRNA network. The lncRNAs were labeled in green, and miRNA were labeled in red. The ncRNAs were annotated to PI3K-Akt signaling pathway according to previous studies and the predicted interactions in ceRNA network. The red and green arrows represented interactions between these RNAs
Paper: Construction of competitive endogenous RNA network reveals regulatory role of long non-coding RNAs in intracranial aneurysm. Yuan-Bo Pan, et al. BMC Neurosci. 2021;22:15. PMC7945298, F9
Pathway figure: NcRNAs involved the PI3K-Akt signaling pathway
